EC 2.7.1.11: 6-phosphofructokinase (BRENDA) (part 8 of 15)
Reaction: ATP + D-fructose 6-phosphate = ADP + D-fructose 1,6-bisphosphate

KM (continued):
- 0.05 mM for ATP (pH 8.4); Rattus norvegicus [Ozawa 1985]
- 0.05 mM for D-fructose 6-phosphate; Bacillus sp. (in: Bacteria) [Marschke 1982]
- 0.05 mM for D-fructose 6-phosphate (pH 6.8, 30°C); Bacillus licheniformis [Marschke 1982]
- 0.0508 mM for ATP (mutant enzyme R246A, in the presence of 1 mM AMP, in 50 mM HEPES, 100 mM KCl, 5 mM MgCl2, pH 7.0, at 25°C); Homo sapiens [Brueser 2012b]
- 0.051 mM for ATP (purified enzyme, at pH 7.0, in the absence of D-fructose 2,6-bisphosphate); Sparus aurata [Mediavilla 2008]
- 0.0524 mM for ATP (mutant enzyme K386A, without effectors, in 50 mM HEPES, 100 mM KCl, 5 mM MgCl2, pH 7.0, at 25°C); Homo sapiens [Brueser 2012b]
- 0.0528 mM for ATP (mutant enzyme N341A, in the presence of 1 mM AMP, in 50 mM HEPES, 100 mM KCl, 5 mM MgCl2, pH 7.0, at 25°C); Homo sapiens [Brueser 2012a, Brueser 2012b]
- 0.055 mM for ATP; Musa acuminata [Turner 2003]
- 0.055 mM for ATP (pH 8.0, 28°C); Clostridium pasteurianum [Uyeda 1975]
- 0.055 mM for ATP (pH 8.5, 30°C, I126A mutant PFK); Escherichia coli [Zheng 1992]
- 0.055 mM for ATP (pH 8.5, 30°C, wild-type PFK); Escherichia coli [Zheng 1992]
- 0.055 mM for UTP (pH 8.0, 25°C, PFK I); Musa acuminata [Turner 2003]
- 0.06 mM for ATP (PFK-1); Rattus norvegicus [Nicolau 2000]
- 0.06 mM for ATP (pH 7.0); Dunaliella marina [Kombrink 1982]
- 0.063 mM for ATP (mutant enzyme N341A/R246A/K386A, in the presence of 1 mM AMP, in 50 mM HEPES, 100 mM KCl, 5 mM MgCl2, pH 7.0, at 25°C); Homo sapiens [Brueser 2012b]
- 0.0647 mM for ATP (mutant enzyme D543A, without effectors, in 50 mM HEPES, 100 mM KCl, 5 mM MgCl2, pH 7.0, at 25°C); Homo sapiens [Brueser 2012a]
- 0.065 mM for D-fructose 6-phosphate (pH 7.0, 55°C); Escherichia coli [Koendjbiharie 2020]
- 0.0674 mM for ATP (mutant enzyme D543A, in the presence of 1 mM ADP, in 50 mM HEPES, 100 mM KCl, 5 mM MgCl2, pH 7.0, at 25°C); Homo sapiens [Brueser 2012a]
- 0.0674 mM for ATP (mutant enzyme D543A, in the presence of 1 mM AMP, in 50 mM HEPES, 100 mM KCl, 5 mM MgCl2, pH 7.0, at 25°C); Homo sapiens [Brueser 2012a]
- 0.068 mM for D-fructose 6-phosphate (pH 8.2, 30°C, cosubstrate UTP); Geobacillus stearothermophilus [Byrnes 1994]
- 0.07 mM for ATP; Austromegabalanus psittacus [Simpfendoerfer 2006]
- 0.07 mM for ATP (pH 6.8, 30°C); Bacillus licheniformis [Marschke 1982]
- 0.07 mM for ATP (pH 8.2, 30°C); Geobacillus stearothermophilus [Byrnes 1994]
- 0.07 mM for ATP (wild type enzyme, at pH 7.0 in 50 mM HEPES, 100 mM KCl, 5 mM MgCl2 and 25°C); Homo sapiens [Martinez-Costa 2012]
- 0.071 mM for D-fructose 6-phosphate; Cyprinus carpio [Nagashima 1989]
- 0.076 mM for ATP (N-terminal truncation mutant, presence of 5 mM AMP, pH 7.1, 25°C); Homo sapiens [Kloos 2015]
- 0.076 mM for ATP (pH 8.5, 30°C); Sporolactobacillus inulinus [Zheng 2017]
- 0.076 mM for ATP (purified enzyme, at pH 7.0, in the presence of 0.005 mM D-fructose 2,6-bisphosphate); Sparus aurata [Mediavilla 2008]
- 0.0769 mM for ATP (mutant enzyme D543A, in the presence of 0.1 mM 5-phospho-alpha-D ribose 1-diphosphate, in 50 mM HEPES, 100 mM KCl, 5 mM MgCl2, pH 7.0, at 25°C); Homo sapiens [Brueser 2012a]
- 0.08 mM for ATP (pH 7.8, 30°C); Aspergillus niger [Habison 1983]
- 0.08 mM for GTP (pH 7.8, 30°C); Aspergillus niger [Habison 1983]
- 0.081 mM for ATP; Spinacia oleracea [Winkler 2007]
- 0.081 mM for ATP (30°C, pH 7.8); Spinacia oleracea [Winkler 2007]
- 0.082 mM for ITP (pH 8.0, 25°C, PFK I); Musa acuminata [Turner 2003]
- 0.086 mM for D-fructose 6-phosphate; Rattus norvegicus [Nicolau 2000]
- 0.0894 mM for ATP (mutant enzyme D543A, in the presence of 0.1 mM 2'-iodo-ADP, in 50 mM HEPES, 100 mM KCl, 5 mM MgCl2, pH 7.0, at 25°C); Homo sapiens [Brueser 2012a]
- 0.094 mM for ATP (pH 8.5, 30°C, R72H mutant PFK); Escherichia coli [Zheng 1992]
- 0.095 mM for D-fructose 6-phosphate (pH 7.0, 6°C, anoxic animals); Trachemys scripta [Brooks 1990]
- 0.096 mM for D-fructose 6-phosphate (pH 7.2, 30°C, cosubstrate gamma-thio-ATP); Escherichia coli [Wang 2001]
- 0.099 mM for CTP (pH 8.0, 25°C, PFK I); Musa acuminata [Turner 2003]
- 0.1 mM for ATP (12 h after isoproterenol administration, PFK-1); Rattus norvegicus [Nicolau 2000]
- 0.1 mM for ATP (pH 6.0, 50°C); Desulfurococcus amylolyticus [Hansen 2000]
- 0.1 mM for ATP (pH 7.2, 30°C); Escherichia coli [Wang 2001]
- 0.106 mM for D-fructose 6-phosphate (pH 7.0, 20°C, anoxic animals); Trachemys scripta [Brooks 1990]
- 0.11 mM for ATP (pH 8.5, 30°C, wild-type PFK); Escherichia coli [Zheng 1992]
- 0.11 mM for D-fructose 6-phosphate (pH 7.0, 20°C, normoxic animals); Trachemys scripta [Brooks 1990]
- 0.114 mM for ATP (mutant enzyme D543A, without effectors, in 50 mM HEPES, 100 mM KCl, 5 mM MgCl2, pH 7.0, at 25°C); Homo sapiens [Brueser 2012a]
- 0.114 mM for ATP (mutant enzyme H242A, in the presence of 0.82 mM ADP, in 50 mM HEPES, 100 mM KCl, 5 mM MgCl2, pH 7.0, at 25°C); Homo sapiens [Brueser 2012b]
- 0.117 mM for ATP (mutant enzyme E190Q, in the presence of Mg2+, in 0.05 M Tris-HCl, pH 8.2, temperature not specified in the publication); Escherichia coli [Rivas-Pardo 2011]
- 0.12 mM for ATP (pH 8.0, 25°C, erythrocyte PFK); Homo sapiens [Layzer 1975]
- 0.12 mM for ATP (pH 8.2, 30°C, native PFK); Geobacillus stearothermophilus [Zhu 1995]
- 0.13 mM for ATP (pH 8.2, 30°C, G212V mutant PFK); Geobacillus stearothermophilus [Zhu 1995]
- 0.14 mM for ATP (pH 8.0, 25°C); Clostridium pasteurianum [Gottschalk 1982]
- 0.14 mM for ATP (pH 8.0, 28°C); Oceanimonas doudoroffii [Baumann 1975]
- 0.14 mM for D-fructose 6-phosphate (pH 8.5, 30°C, D127/R252Q double mutant PFK); Escherichia coli [Zheng 1995]
- 0.141 mM for ATP (mutant enzyme S377A/K678A, in the presence of 0.82 mM ADP, in 50 mM HEPES, 100 mM KCl, 5 mM MgCl2, pH 7.0, at 25°C); Homo sapiens [Brueser 2012b]
- 0.15 mM for ATP; Oceanimonas doudoroffii [Baumann 1975]
- 0.15 mM for D-fructose 6-phosphate (pH 8.2, 30°C, cosubstrate CTP); Geobacillus stearothermophilus [Byrnes 1994]
- 0.151 mM for ATP (mutant enzyme N341A, in the presence of 0.82 mM ADP, in 50 mM HEPES, 100 mM KCl, 5 mM MgCl2, pH 7.0, at 25°C); Homo sapiens [Brueser 2012a]
- 0.16 mM for ATP (wild-type, presence of 5 mM AMP, pH 7.1, 25°C); Homo sapiens [Kloos 2015]
- 0.16 mM for D-fructose 6-phosphate (pH 8.5, 30°C); Escherichia coli [Zheng 1995]
- 0.166 mM for ATP (mutant enzyme R246A, in the presence of 0.82 mM ADP, in 50 mM HEPES, 100 mM KCl, 5 mM MgCl2, pH 7.0, at 25°C); Homo sapiens [Brueser 2012b]
- 0.168 mM for ATP (mutant enzyme K386A, in the presence of 0.82 mM ADP, in 50 mM HEPES, 100 mM KCl, 5 mM MgCl2, pH 7.0, at 25°C); Homo sapiens [Brueser 2012b]
- 0.168 mM for ATP (mutant enzyme S377A, in the presence of 0.82 mM ADP, in 50 mM HEPES, 100 mM KCl, 5 mM MgCl2, pH 7.0, at 25°C); Homo sapiens [Brueser 2012b]
- 0.169 mM for ATP (mutant enzyme D543A, in the presence of 0.82 mM ADP, in 50 mM HEPES, 100 mM KCl, 5 mM MgCl2, pH 7.0, at 25°C); Homo sapiens [Brueser 2012a]
- 0.169 mM for ATP (wild type enzyme, in the presence of 0.82 mM ADP, in 50 mM HEPES, 100 mM KCl, 5 mM MgCl2, pH 7.0, at 25°C); Homo sapiens [Brueser 2012a, Brueser 2012b]
- 0.18 mM for ATP (ATP in form of MgATP2-); Lactococcus lactis [Fordyce 1982]
- 0.18 mM for ATP (pH 7.5); Lactococcus lactis [Fordyce 1982]
- 0.18 mM for D-fructose 6-phosphate (pH 8.4); Rattus norvegicus [Ozawa 1985]
- 0.18 mM for GTP (pH 8.2, 30°C); Geobacillus stearothermophilus [Byrnes 1994]
- 0.18 mM for NH4+ (pH 8.0, 28°C); Clostridium pasteurianum [Uyeda 1975]
- 0.19 mM for ATP; Anguilla anguilla [Nagashima 1989]
- 0.19-0.2 mM for D-fructose 6-phosphate; Oncorhynchus mykiss, Auxenochlorella pyrenoidosa [Nagashima 1989, Kelly 1985]
- 0.2 mM for ATP (pH 7.0, 50°C and 75°C); Thermotoga maritima [Hansen 2002]
- 0.2 mM for ATP (pH 8.5, 30°C); Escherichia coli [Zheng 1995]
- 0.2 mM for D-fructose 6-phosphate (pH 8.5, 30°C, D127S mutant PFK); Escherichia coli [Zheng 1995]
- 0.2 mM for fructose 6-phosphate (pH 7.7); Auxenochlorella pyrenoidosa [Kelly 1985]
- 0.21 mM for ATP (pH 7.2, 30°C); Escherichia coli [Wang 1999]
- 0.22 mM for ATP (mutant enzyme N341A/R246A/K386A, in the presence of 0.82 mM ADP, in 50 mM HEPES, 100 mM KCl, 5 mM MgCl2, pH 7.0, at 25°C); Homo sapiens [Brueser 2012b]
- 0.22-0.28 mM for ATP; Cyprinus carpio, Vigna mungo, Streptococcus thermophilus [Nagashima 1989, Ashihara 1984, Simon 1981]
- 0.23 mM for ATP; Vigna mungo [Ashihara 1984]
- 0.23-0.28 mM for ATP (pH 7.0, 25°, 37°C and 50°C); Streptococcus thermophilus [Simon 1981]
- 0.234 mM for ATP (mutant enzyme R246A/K386A, in the presence of 0.82 mM ADP, in 50 mM HEPES, 100 mM KCl, 5 mM MgCl2, pH 7.0, at 25°C); Homo sapiens [Brueser 2012b]
- 0.24 mM for D-fructose 6-phosphate; Anguilla anguilla [Nagashima 1989]
- 0.25 mM for ATP (mutant enzyme K678A, in the presence of 0.82 mM ADP, in 50 mM HEPES, 100 mM KCl, 5 mM MgCl2, pH 7.0, at 25°C); Homo sapiens [Brueser 2012b]
- 0.25 mM for ATP (pH 6.7, 85°C); Aeropyrum pernix [Hansen 2001]
- 0.25 mM for D-fructose 6-phosphate (pH 7.5); Lactococcus lactis [Fordyce 1982]
- 0.28 mM for ATP (pH 6.0, 85°C); Desulfurococcus amylolyticus [Hansen 2000]
- 0.29 mM for D-fructose 6-phosphate (pH 7.15, 25°C, in the presence of 0.1 mM fructose 2,6-bisphosphate); Kluyveromyces lactis [Bar 1997]
- 0.29 mM for D-fructose 6-phosphate (pH 7.2, 25°C, red blood cell lysate as source of enzyme); Homo sapiens [Bhise 2020]
- 0.3 mM for ATP (at pH 8.0 and 42°C); Haloferax volcanii [Pickl 2014]
- 0.3 mM for D-fructose 6-phosphate (pH 8.0, 25, at a Mg2+/ATP ratio of 2/1); Klebsiella aerogenes [Sapico 1969]
- 0.32 mM for ADP (pH 7.5, 90°C, 5 mM Co2+); Thermococcus kodakarensis [Shakir 2020]
- 0.37 mM for D-fructose 6-phosphate (pH 7.15, 25°C, in the presence of 1 mM AMP); Kluyveromyces lactis [Bar 1997]
- 0.37 mM for D-fructose 6-phosphate (pH 7.2, 25°C, red blood cell lysate as source of enzyme); Homo sapiens [Bhise 2020]
- 0.38 mM for ATP (strain PB1, Pfk2, pH 9.0, 30°C); Bacillus methanolicus [Le 2017]
- 0.39 mM for ATP (strain MGA3, Pfk2, pH 9.0, 30°C); Bacillus methanolicus [Le 2017]
- 0.44 mM for D-fructose 6-phosphate (pH 7.8, 50°C); Thermotoga maritima [Ding 2001]
- 0.45 mM for D-fructose 6-phosphate (pH 8.0, 25°C, erythrocyte PFK); Homo sapiens [Layzer 1975]
- 0.48 mM for D-fructose 6-phosphate (pH 8.5, 30°C); Sporolactobacillus inulinus [Zheng 2017]
- 0.49 mM for ADP (pH 6.0, 85°C); Desulfurococcus amylolyticus [Hansen 2000]
- 0.5 mM for D-fructose 6-phosphate (pH 7.9, 24°C); Crassostrea virginica [Storey 1982]
- 0.55 mM for D-fructose 6-phosphate (pH 7.5, 50°C, 5 mM Mg2+); Thermococcus kodakarensis [Shakir 2020]
- 0.57 mM for D-fructose 6-phosphate (pH 6.0, 50°C); Desulfurococcus amylolyticus [Hansen 2000]
- 0.58 mM for D-fructose 6-phosphate (pH 7.5, 50°C, 5 mM Co2+); Thermococcus kodakarensis [Shakir 2020]
- 0.6 mM for D-fructose 6-phosphate (pH 8.0, 25, at a Mg2+/ATP ratio of 1.4/1); Klebsiella aerogenes [Sapico 1969]
- 0.6 mM for D-glucose 6-phosphate (pH 6.7, 85°C); Aeropyrum pernix [Hansen 2001]
- 0.6-0.9 mM for ATP (pH 7.5, 37°C); Amycolatopsis methanolica [Alves 2001]
- 0.61 mM for D-fructose 6-phosphate (strain MGA3, Pfk2, pH 9.0, 30°C); Bacillus methanolicus [Le 2017]
- 0.62 mM for D-fructose 6-phosphate (pH 8.0, 25°C); Clostridium pasteurianum [Gottschalk 1982]
- 0.68 mM for D-fructose 6-phosphate (pH 6.7, 85°C); Aeropyrum pernix [Hansen 2001]
- 0.688 mM for D-fructose 6-phosphate (pH 7.0, 55°C); Pseudoclostridium thermosuccinogenes [Koendjbiharie 2020]
- 0.7 mM for ATP (pH 7.9); Triticum aestivum [Mahajan 1992]
- 0.7 mM for D-fructose 1,6-bisphosphate (pH 7.5, 50°C, 5 mM Mg2+); Thermococcus kodakarensis [Shakir 2020]
- 0.71 mM for D-fructose 6-phosphate; Cyprinus carpio [Nagashima 1989]
- 0.74 mM for ADP (pH 7.5, 50°C, 5 mM Mg2+); Thermococcus kodakarensis [Shakir 2020]
- 0.74 mM for D-fructose 6-phosphate (pH 7.5, 90°C, 5 mM Co2+); Thermococcus kodakarensis [Shakir 2020]
- 0.79 mM for D-fructose 6-phosphate (strain PB1, Pfk2, pH 9.0, 30°C); Bacillus methanolicus [Le 2017]
- 0.82 mM for ATP (strain MGA3, Pfk1, pH 9.0, 30°C); Bacillus methanolicus [Le 2017]
- 0.86 mM for ADP (pH 7.5, 50°C, 5 mM Co2+); Thermococcus kodakarensis [Shakir 2020]
- 0.94 mM for D-fructose 6-phosphate (strain MGA3, Pfk1, pH 9.0, 30°C); Bacillus methanolicus [Le 2017]
- 1 mM for adenosine (pH 6.7, 85°C); Aeropyrum pernix [Hansen 2001]
- 1 mM for fructose (pH 6.7, 85°C); Aeropyrum pernix [Hansen 2001]
- 1.17 mM for D-fructose 6-phosphate (pH 6.0, 85°C); Desulfurococcus amylolyticus [Hansen 2000]
- 1.212 mM for D-fructose 6-phosphate (pH 6.5, 95°C, discontinuous assay); Aeropyrum pernix [Ronimus 2001]
- 1.36 mM for GTP (pH 7.8, 50°C); Thermotoga maritima [Ding 2001]
- 1.4 mM for ADP (pH 7.0, 75°C); Thermotoga maritima [Hansen 2002]
- 1.4 mM for D-fructose 6-phosphate (pH 8.0, 25, at a Mg2+/ATP ratio of 0.7/1); Klebsiella aerogenes [Sapico 1969]
- 1.43 mM for D-fructose 6-phosphate (pH 7.9); Triticum aestivum [Mahajan 1992]
- 1.44 mM for D-fructose 6-phosphate (pH 7.0, 25°C); Streptococcus thermophilus [Simon 1981]
- 1.5 mM for D-fructose 6-phosphate; Vigna mungo [Ashihara 1984]
- 1.57 mM for AMP (pH 7.5, 50°C, 5 mM Mg2+); Thermococcus kodakarensis [Shakir 2020]
- 1.58 mM for D-fructose 6-phosphate (pH 7.15, 25°C); Kluyveromyces lactis [Bar 1997]
- 1.7 mM for D-fructose 6-phosphate (30°C, pH 7.8); Spinacia oleracea [Winkler 2007]
- 1.8 mM for D-fructose 6-phosphate (pH 8.0, phosphorylated PFK); Fasciola hepatica [Kamemoto 1986]
- 100 mM for D-fructose 6-phosphate (pH 8.0, 25°C, mutant enzyme I153V); Geobacillus stearothermophilus [Whitaker 2016]
- 11 mM for CTP (pH 7.2, 30°C); Escherichia coli [Wang 1999]
- 110 mM for D-fructose 6-phosphate (pH 8.0, 25°C, mutant enzyme I150V); Geobacillus stearothermophilus [Whitaker 2016]
- 126 mM for D-fructose 6-phosphate (pH 8.0, 25°C, wild-type enzyme); Geobacillus stearothermophilus [Whitaker 2016]
- 129 mM for D-fructose 6-phosphate (pH 8.0, 25°C, mutant enzyme I234V); Geobacillus stearothermophilus [Whitaker 2016]
- 16.7 mM for D-fructose 1,6-bisphosphate (pH 6.0, 85°C); Desulfurococcus amylolyticus [Hansen 2000]
- 2.15 mM for D-fructose 6-phosphate (pH 7.0, 37°C); Streptococcus thermophilus [Simon 1981]
- 2.2 mM for ITP (pH 7.2, 30°C); Escherichia coli [Wang 1999]
- 2.5 mM for sedoheptulose 7-phosphate (pH 7.0, 55°C); Escherichia coli [Koendjbiharie 2020]
- 2.6 mM for CTP (pH 8.2, 30°C); Geobacillus stearothermophilus [Byrnes 1994]
- 2.8 mM for UTP (pH 8.2, 30°C); Geobacillus stearothermophilus [Byrnes 1994]
- 20 mM for K+ (pH 8.0, 28°C); Clostridium pasteurianum [Uyeda 1975]
- 254 mM for D-fructose 6-phosphate (pH 8.5, 30°C, R252Q mutant PFK); Escherichia coli [Zheng 1995]
- 3 mM for D-ribose 5-phosphate (pH 6.7, 85°C); Aeropyrum pernix [Hansen 2001]
- 3.44 mM for D-fructose 6-phosphate (pH 7.0, 50°C); Streptococcus thermophilus [Simon 1981]
- 4.3 mM for GTP (pH 7.2, 30°C); Escherichia coli [Wang 1999]
- 5 mM for D-ribose (pH 6.7, 85°C); Aeropyrum pernix [Hansen 2001]
- 5.1 mM for UTP (pH 7.2, 30°C); Escherichia coli [Wang 1999]
- 7 mM for D-fructose 6-phosphate (pH 8.0, native PFK); Fasciola hepatica [Kamemoto 1986]
- 7.6 mM for D-fructose 1,6-bisphosphate (pH 7.0, 75°C); Thermotoga maritima [Hansen 2002]
- 8.8 mM for 2-dehydro-3-deoxy-D-gluconate (at pH 8.0 and 42°C); Haloferax volcanii [Pickl 2014]
- 90 mM for D-glucose (pH 7.5, 50°C, 5 mM Mg2+); Thermococcus kodakarensis [Shakir 2020]
- for ADP (K0.5: 0.0668 mM, pH 7.4, 25°C, isoenzyme PFK-M); Homo sapiens [Fernandes 2019]
- for ADP (K0.5: 0.3449 mM, pH 7.4, 25°C, isoenzyme PFK-L); Homo sapiens [Fernandes 2019]
- for ADP (K0.5: 1.382 mM, pH 7.4, 25°C); Trypanosoma brucei brucei [Fernandes 2019]
- for ADP (K0.5: 1.768 mM, pH 7.4, 25°C); Trypanosoma cruzi [Fernandes 2019]
- for ADP (K0.5: 3.137 mM, pH 7.4, 25°C); Leishmania infantum [Fernandes 2019]
- for D-fructose 1,6-bisphosphate (K0.5: 0.7178 mM, pH 7.4, 25°C, isoenzyme PFK-P); Homo sapiens [Fernandes 2019]
- for D-fructose 1,6-bisphosphate (K0.5: 0.804 mM, pH 7.4, 25°C, isoenzyme PFK-M); Homo sapiens [Fernandes 2019]
- for D-fructose 1,6-bisphosphate (K0.5: 1.287 mM, pH 7.4, 25°C); Trypanosoma brucei brucei [Fernandes 2019]
- for D-fructose 1,6-bisphosphate (K0.5: 1.54, pH 7.4, 25°C); Trypanosoma cruzi [Fernandes 2019]
- for D-fructose 1,6-bisphosphate (K0.5: 2.1 mM, pH 7.4, 25°C, isoenzyme PFK-L); Homo sapiens [Fernandes 2019]
- for D-fructose 1,6-bisphosphate (K0.5: 2.495 mM, pH 7.4, 25°C); Leishmania infantum [Fernandes 2019]

kcat:
- kcat increases with pH, addition of GDP increases Kcat at constant pH; Escherichia coli [Deville-Bonne 1990]
- 0.015 s-1 for fructose 6-phosphate (pH 8.0, 8.5°C, T125A mutant PFK); Escherichia coli [Fenton 2003]
- 0.016 s-1 for D-fructose 6-phosphate (pH 7.2, 30°C, cosubstrate gamma-thio-ATP); Escherichia coli [Wang 2001]
- 0.037 s-1 for ATP (wild type enzyme, in the presence of Mn2+, in 0.05 M Tris-HCl, pH 8.2, temperature not specified in the publication); Escherichia coli [Rivas-Pardo 2011]
- 0.24 s-1 for ATP (mutant enzyme E190Q, in the presence of Mg2+, in 0.05 M Tris-HCl, pH 8.2, temperature not specified in the publication); Escherichia coli [Rivas-Pardo 2011]
- 0.25 s-1 for sedoheptulose 7-phosphate (pH 7.0, 55°C); Escherichia coli [Koendjbiharie 2020]
- 0.3 s-1 for fructose 6-phosphate (pH 8.5, 30°C, R72H mutant PFK); Escherichia coli [Zheng 1992]
- 0.303 s-1 for fructose 6-phosphate (pH 8.0, 8.5°C, R72E mutant PFK); Escherichia coli [Fenton 2003]
- 1.2 s-1 for D-fructose 6-phosphate (pH 7.0, 55°C); Escherichia coli [Koendjbiharie 2020]
- 104 s-1 for D-glucose (pH 7.5, 50°C, 5 mM Mg2+); Thermococcus kodakarensis [Shakir 2020]
- 110 s-1 for fructose 6-phosphate (pH 8.2, 25°C); Escherichia coli [Kruger 1989]
- 111 s-1 for fructose 6-phosphate (pH 8.5, 30°C, wild-type PFK); Escherichia coli [Zheng 1992]
- 112 s-1 for AMP (pH 7.5, 50°C, 5 mM Mg2+); Thermococcus kodakarensis [Shakir 2020]
- 112 s-1 for fructose 6-phosphate (forward reaction, recombinant enzyme); Geobacillus stearothermophilus [Byrnes 1994]
- 126 s-1 for fructose 6-phosphate (pH 8.2, 30°C, G212V mutant PFK); Geobacillus stearothermophilus [Zhu 1995]
- 149 s-1 for fructose 6-phosphate (pH 8.2, 30°C, native PFK); Geobacillus stearothermophilus [Zhu 1995]
- 167 s-1 for fructose 6-phosphate (pH 8.5, 30°C); Escherichia coli [Zheng 1995]
- 185 s-1 for fructose 6-phosphate (pH 8.2, 37°C); Escherichia coli [Kruger 1989]
- 236 s-1 for ATP (wild type enzyme, at pH 7.0 in 50 mM HEPES, 100 mM KCl, 5 mM MgCl2 and 25°C); Dictyostelium discoideum [Martinez-Costa 2012]
- 25.2 s-1 for D-fructose 6-phosphate (pH 7.5, 37°C mutant enzyme G150D/L151A); Staphylococcus aureus [Tian 2018]
- 282 s-1 for D-fructose 6-phosphate (pH 7.5, 50°C, 5 mM Mg2+); Thermococcus kodakarensis [Shakir 2020]
- 3.2 s-1 for fructose 1,6-bisphosphate (reverse raction, recombinant enzyme); Geobacillus stearothermophilus [Byrnes 1994]
- 3.47 s-1 for fructose 6-phosphate (pH 8.0, 8.5°C, R171E mutant PFK); Escherichia coli [Fenton 2003]
- 3.7 s-1 for fructose 6-phosphate (pH 8.5, 30°C, R252Q mutant PFK); Escherichia coli [Zheng 1995]
- 338 s-1 for ADP (pH 7.5, 50°C, 5 mM Mg2+); Thermococcus kodakarensis [Shakir 2020]
- 357 s-1 for ATP (wild type enzyme, at pH 7.0 in 50 mM HEPES, 100 mM KCl, 5 mM MgCl2 and 25°C); Homo sapiens [Martinez-Costa 2012]
- 41 s-1 for D-fructose 6-phosphate (pH 7.0, 55°C); Pseudoclostridium thermosuccinogenes [Koendjbiharie 2020]
- 4328 s-1 for D-fructose 6-phosphate (pH 7.5, 90°C, 5 mM Co2+); Thermococcus kodakarensis [Shakir 2020]
- 44 s-1 for D-fructose 6-phosphate (in the presence of 0.5 mM MgATP2-, at pH 8.2 and 25°C); Escherichia coli [Cabrera 2011]
- 4410 s-1 for ADP (pH 7.5, 90°C, 5 mM Co2+); Thermococcus kodakarensis [Shakir 2020]
- 475 s-1 for ADP (pH 7.5, 50°C, 5 mM Co2+); Thermococcus kodakarensis [Shakir 2020]
- 49 s-1 for fructose 6-phosphate (pH 7.2, 30°C, cosubstrate ATP); Escherichia coli [Wang 2001]
- 495 s-1 for D-fructose 6-phosphate (pH 7.5, 50°C, 5 mM Co2+); Thermococcus kodakarensis [Shakir 2020]
- 5 s-1 for fructose 6-phosphate (pH 8.2, 5°C); Escherichia coli [Kruger 1989]
- 57.2 s-1 for fructose 6-phosphate (pH 8.5, 30°C, I126A mutant PFK); Escherichia coli [Zheng 1992]
- 6.5 s-1 for D-fructose 6-phosphate (pH 7.5, 37°C, wild-type enzyme); Staphylococcus aureus [Tian 2018]
- 60 s-1 for D-fructose 6-phosphate (in the presence of 0.1 mM MgATP2-, at pH 8.2 and 25°C); Escherichia coli [Cabrera 2011]
- 60 s-1 for fructose 6-phosphate (pH 8.2, 15°C); Escherichia coli [Kruger 1989]
- 61 s-1 for fructose 6-phosphate (pH 8.0, 8.5°C, wild-type PFK); Escherichia coli [Fenton 2003]
- 62 s-1 for ATP (wild type enzyme, in the presence of Mg2+, in 0.05 M Tris-HCl, pH 8.2, temperature not specified in the publication); Escherichia coli [Rivas-Pardo 2011]
- 88 s-1 for fructose 6-phosphate (pH 7.2, 30°C, at 2mM ATP); Escherichia coli [Wang 2001]
- 9 s-1 for ATP (mutant enzyme E190Q, in the presence of Mn2+, in 0.05 M Tris-HCl, pH 8.2, temperature not specified in the publication); Escherichia coli [Rivas-Pardo 2011]
- 95 s-1 for D-fructose 1,6-bisphosphate (pH 7.5, 50°C, 5 mM Mg2+); Thermococcus kodakarensis [Shakir 2020]

References:
[Mahajan 1992] Mahajan, R.; Singh, R. Properties of ATP-dependent phosphofructokinase from endosperm of developing wheat (Triticum aestivum L.) grains (1992), J. Plant Biochem. Biotechnol., 1, 45-48.
[Nagashima 1989] Nagashima, K.; Nakagawa, T.; Nagayama, F. Properties of phosphofructokinase from carp, eel and rainbow trout liver (1989), Nippon Suisan Gakkaishi, 55, 897-903.
[Ozawa 1985] Ozawa, K. Purification and kinetic properties of phosphofructokinase from dental pulps of rat incisors (1985), Arch. Oral Biol., 30, 577-582.
[Kelly 1985] Kelly, G.J.; Mukherjee, U.; Holtum, J.A.M.; Latzko, E. Purification, kinetics and regulatory properties of phosphofructokinase from Chlorella pyrenoidosa (1985), Plant Cell Physiol., 26, 301-307.
[Ashihara 1984] Ashihara, H.; Stupavska, S. Comparison of activities and properties of pyrophosphate- and adenosine triphosphate-dependent phosphofructokinases of black gram (Phaseolus mungo) seeds (1984), J. Plant Physiol., 116, 241-252.
[Kombrink 1982] Kombrink, E.; Wober, G. Chloroplast phosphofructokinase in the green alga, Dunaliella marina: partial purification and kinetic and regulatory properties (1982), Arch. Biochem. Biophys., 213, 602-619.
[Kamemoto 1986] Kamemoto, E.S.; Mansour, T.E. Phosphofructokinase in the liver fluke Fasciola hepatica. Purification and kinetic changes by phosphorylation (1986), J. Biol. Chem., 261, 4346-4351.
[Storey 1982] Storey, K.B. Phosphofructokinase from oyster adductor muscle (1982), Methods Enzymol., 90, 39-44.
[Marschke 1982] Marschke, C.K.; Bernlohr, R.W. Phosphofructokinase from Bacillus licheniformis (1982), Methods Enzymol., 90, 70-77.
[Fordyce 1982] Fordyce, A.M.; Moore, C.H.; Pritchard, G.G. Phosphofructokinase from Streptococcus lactis (1982), Methods Enzymol., 90, 77-82.
[Gottschalk 1982] Gottschalk, G.; von Hugo, H. Phosphofructokinase from Clostridium pasteurianum (1982), Methods Enzymol., 90, 82-87.
[Brooks 1990] Brooks, S.P.J.; Storey, K.B. Phosphofructokinase from a vertebrate facultative anaerobe: effects of temperature and anoxia on the kinetic parameters of the purified enzyme from turtle white muscle (1990), Biochim. Biophys. Acta, 1037, 161-164.
[Habison 1983] Habison, A.; Kubicek, C.P.; Röhr, M. Partial purification and regulatory properties of phosphofructokinase from Aspergillus niger (1983), Biochem. J., 209, 669-676.
[Sapico 1969] Sapico, V.; Anderson, R.L. D-fructose 1-phosphate kinase and D-fructose 6-phosphate kinase from Aerobacter aerogenes. A comparative study of regulatory properties (1969), J. Biol. Chem., 244, 6280-6288.
[Byrnes 1994] Byrnes, M.; Zhu, X.; Younathan, E.S.; Chang, S.H. Kinetic characteristics of phosphofructokinase from Bacillus stearothermophilus: MgATP nonallosterically inhibits the enzyme (1994), Biochemistry, 33, 3424-3431.
[Uyeda 1975] Uyeda, K.; Kurooka, S. Phosphofructokinase from Clostridium pasteurianum (1975), Methods Enzymol., 42C, 86-91.
[Layzer 1975] Layzer, R.B. Phosphofructokinase from human erythrocytes (1975), Methods Enzymol., 42C, 110-115.
[Deville-Bonne 1990] Deville-Bonne, D.; Bourgain, F.; Garel, J.R. pH Dependence of the kinetic properties of allosteric phosphofructokinase from Escherichia coli (1990), Biochemistry, 30, 5750-5754.
[Zheng 1992] Zheng, R.L.; Kemp, R.G. The mechanism of ATP inhibition of wild type and mutant phosphofructo-1-kinase from Escherichia coli (1992), J. Biol. Chem., 267, 23640-23645.
[Kruger 1989] Kruger, N.J. Effects of temperature on the kinetic properties of phosphofructokinase from Escherichia coli (1989), Biochem. Soc. Trans., 17, 760-761.
[Simon 1981] Simon, W.A.; Hofer, H.W. Phosphofructokinases from Lactobacteriaceae. II. Purification and properties of phosphofructokinase from Streptococcus thermophilus (1981), Biochim. Biophys. Acta, 661, 158-163.
[Baumann 1975] Baumann, L.; Baumann, P. Catabolism of D-fructose and D-ribose by Pseudomonas doudoroffii. II. Properties of 1-phosphofructokinase and 6-phosphofructokinase (1975), Arch. Microbiol., 105, 241-248.
[Zhu 1995] Zhu, X.; Byrnes, M.; Nelson, J.W.; Chang, S.H. Role of glycine 212 in the allosteric behavior of phosphofructokinase from Bacillus stearothermophilus (1995), Biochemistry, 34, 2560-2565.
[Bar 1997] Bar, J.; Schellenberger, W.; Kopperschlager, G. Purification and characterization of phosphofructokinase from the yeast Kluyveromyces lactis (1997), Yeast, 13, 1309-1317.
[Hansen 2000] Hansen, T.; Schonheit, P. Purification and properties of the first-identified, archaeal, ATP-dependent 6-phosphofructokinase, an extremely thermophilic non-allosteric enzyme, from the hyperthermophile Desulfurococcus amylolyticus (2000), Arch. Microbiol., 173, 103-109.
[Ding 2001] Ding, Y.H.R.; Ronimus, R.S.; Morgan, H.W. Thermotoga maritima phosphofructokinases: expression and characterization of two unique enzymes (2001), J. Bacteriol., 183, 791-794.
[Alves 2001] Alves, A.M.; Euverink, G.J.; Santos, H.; Dijkhuizen, L. Different physiological roles of ATP- and PP(i)-dependent phosphofructokinase isoenzymes in the methylotrophic actinomycete Amycolatopsis methanolica (2001), J. Bacteriol., 183, 7231-7240.
[Hansen 2001] Hansen, T.; Schonheit, P. Sequence, expression, and characterization of the first archaeal ATP-dependent 6-phosphofructokinase, a non-allosteric enzyme related to the phosphofructokinase-B sugar kinase family, from the hyperthermophilic crenarchaeote Aeropyrum pernix (2001), Arch. Microbiol., 177, 62-69.
[Hansen 2002] Hansen, T.; Musfeldt, M.; Schonheit, P. ATP-dependent 6-phosphofructokinase from the hyperthermophilic bacterium Thermotoga maritima: characterization of an extremely thermophilic, allosterically regulated enzyme (2002), Arch. Microbiol., 177, 401-409.
[Fenton 2003] Fenton, A.W.; Paricharttanakul, N.M.; Reinhart, G.D. Identification of Substrate Contact Residues Important for the Allosteric Regulation of Phosphofructokinase from Escherichia coli (2003), Biochemistry, 42, 6453-6459.
[Turner 2003] Turner, W.L.; Plaxton, W.C. Purification and characterization of pyrophosphate- and ATP-dependent phosphofructokinases from banana fruit (2003), Planta, 217, 113-121.
[Zheng 1995] Zheng, R.L.; Kemp, R.G. Phosphofructo-1-kinase: role of charge neutralization in the active site (1995), Biochem. Biophys. Res. Commun., 214, 765-770.
[Wang 1999] Wang, X.; Kemp, R.G. Identification of residues of Escherichia coli phosphofructokinase that contribute to nucleotide binding and specificity (1999), Biochemistry, 38, 4313-4318.
[Nicolau 2000] Nicolau, J.; Souza, D.N.; Nunez-Burgos, G. Regulation of phosphofructokinase-1 on submandibular salivary glands of rats after isoproterenol administration (2000), Arch. Physiol. Biochem., 108, 437-443.
[Wang 2001] Wang, X.; Kemp, R.G. Reaction path of phosphofructo-1-kinase is altered by mutagenesis and alternative substrates (2001), Biochemistry, 40, 3938-3942.
[Simpfendoerfer 2006] Simpfendoerfer, R.W.; Oelckers, K.B.; Lopez, D.A. Phosphofructokinase from muscle of the marine giant barnacle Austromegabalanus psittacus: Kinetic characterization and effect of in vitro phosphorylation (2006), Comp. Biochem. Physiol. C, 142C, 382-389.
[Winkler 2007] Winkler, C.; Delvos, B.; Martin, W.; Henze, K. Purification, microsequencing and cloning of spinach ATP-dependent phosphofructokinase link sequence and function for the plant enzyme (2007), FEBS J., 274, 429-438.
[Mediavilla 2008] Mediavilla, D.; Meton, I.; Baanante, I.V. Purification and kinetic characterization of 6-phosphofructo-1-kinase from the liver of gilthead sea bream (Sparus aurata) (2008), J. Biochem., 144, 235-244.
[Rivas-Pardo 2011] Rivas-Pardo, J.; Caniuguir, A.; Wilson, C.; Babul, J.; Guixe, V. Divalent metal cation requirements of phosphofructokinase-2 from E. coli. Evidence for a high affinity binding site for Mn2+ (2011), Arch. Biochem. Biophys., 505, 60-66.
[Brueser 2012a] Brueser, A.; Kirchberger, J.; Schoeneberg, T. Altered allosteric regulation of muscle 6-phosphofructokinase causes Tarui disease (2012), Biochem. Biophys. Res. Commun., 427, 133-137.
[Martinez-Costa 2012] Martinez-Costa, O.; Sanchez, V.; Lázaro, A.; Hernandez, E.; Tornheim, K.; Aragon, J. Distinct functional roles of the two terminal halves of eukaryotic phosphofructokinase (2012), Biochem. J., 445, 213-218.
[Cabrera 2011] Cabrera, R.; Baez, M.; Pereira, H.M.; Caniuguir, A.; Garratt, R.C.; Babul, J. The crystal complex of phosphofructokinase-2 of Escherichia coli with fructose-6-phosphate: Kinetic and structural analysis of the allosteric ATP inhibition (2011), J. Biol. Chem., 286, 5774-5783.
[Brueser 2012b] Brueser, A.; Kirchberger, J.; Kloos, M.; Straeter, N.; Schoeneberg, T. Functional linkage of adenine nucleotide binding sites in mammalian muscle 6-phosphofructokinase (2012), J. Biol. Chem., 287, 17546-17553.
[Ronimus 2001] Ronimus, R.S.; Kawarabayasi, Y.; Kikuchi, H.; Morgan, H.W. Cloning, expression and characterisation of a Family B ATP-dependent phosphofructokinase activity from the hyperthermophilic crenarachaeon Aeropyrum pernix (2001), FEMS Microbiol. Lett., 202, 85-90.
[Kloos 2015] Kloos, M.; Brueser, A.; Kirchberger, J.; Schoeneberg, T.; Straeter, N. Crystal structure of human platelet phosphofructokinase-1 locked in an activated conformation (2015), Biochem. J., 469, 421-432.
[Pickl 2014] Pickl, A.; Johnsen, U.; Archer, R.; Schönheit, P. Identification and characterization of 2-keto-3-deoxygluconate kinase and 2-keto-3-deoxygalactonate kinase in the haloarchaeon Haloferax volcanii (2014), FEMS Microbiol. Lett., 361, 76-83.
[Le 2017] Le, S.B.; Heggeset, T.M.B.; Haugen, T.; Naerdal, I.; Brautaset, T. 6-Phosphofructokinase and ribulose-5-phosphate 3-epimerase in methylotrophic Bacillus methanolicus ribulose monophosphate cycle (2017), Appl. Microbiol. Biotechnol., 101, 4185-4200 .
[Zheng 2017] Zheng, L.; Liu, M.; Sun, J.; Wu, B.; He, B. Sodium ions activated phosphofructokinase leading to enhanced D-lactic acid production by Sporolactobacillus inulinus using sodium hydroxide as a neutralizing agent (2017), Appl. Microbiol. Biotechnol., 101, 3677-3687 .
[Whitaker 2016] Whitaker, A.; Reinhart, G. The effect of introducing small cavities on the allosteric inhibition of phosphofructokinase from Bacillus stearothermophilus (2016), Arch. Biochem. Biophys., 607, 1-6 .
[Fernandes 2019] Fernandes, P.; Kinkead, J.; McNae, I.; Bringaud, F.; Michels, P.; Walkinshaw, M. The kinetic characteristics of human and trypanosomatid phosphofructokinases for the reverse reaction (2019), Biochem. J., 476, 179-191 .
[Tian 2018] Tian, T.; Wang, C.; Wu, M.; Zhang, X.; Zang, J. Structural insights into the regulation of Staphylococcus aureus phosphofructokinase by tetramer-dimer conversion (2018), Biochemistry, 57, 4252-4262 .
[Bhise 2020] Bhise, S.; Rao, J.; Hegde, M.; Katyare, S. Type 2 diabetes differentially affects the substrate saturation kinetic attributes of erythrocyte hexokinase and phosphofructokinase (2020), FEBS Lett., 594, 240-250 .
[Koendjbiharie 2020] Koendjbiharie, J.G.; Hon, S.; Pabst, M.; Hooftman, R.; Stevenson, D.M.; Cui, J.; Amador-Noguez, D.; Lynd, L.R.; Olson, D.G.; van Kranenburg, R. The pentose phosphate pathway of cellulolytic clostridia relies on 6-phosphofructokinase instead of transaldolase (2020), J. Biol. Chem., 295, 1867-1878 .
[Shakir 2020] Shakir, N.; Bibi, T.; Aslam, M.; Rashid, N. Biochemical characterization of a highly active ADP-dependent phosphofructokinase from Thermococcus kodakarensis (2020), J. Biosci. Bioeng., 129, 6-15 .